Organism: Burkholderia cenocepacia (strain HI2424)

Sub-pathway: sn-glycerol 3-phosphate from glycerol
Step 1 of 1: Glycerol kinase, gene glpK (Bcen2424_2678), UniProt A0KAA1, EC 2.7.1.30
  glycerol + ATP = sn-glycerol 3-phosphate + ADP + H(+) [RHEA:21644]
  Regulation: Inhibited by fructose 1,6-bisphosphate (FBP).
  Function: Key enzyme in the regulation of glycerol uptake and metabolism. Catalyzes the phosphorylation of glycerol to yield sn-glycerol 3-phosphate.
  Evidence for the pathway: by sequence model

Pathway: glycerol degradation via glycerol kinase pathway (polyol metabolism) in Burkholderia cenocepacia (strain HI2424).
